Drug: Condurango fluidextract (JP19)
KEGG drug D04383
Also called: Condurango extract

## Properties
Source: Marsdenia cundurango
Component: Trifolin, Hyperin, Quercitrin, Rutin, Saponarin, Vanillin, p-Coumarate, Chlorogenate, Neochlorogenic acid, Caffeate, Coumarin, Umbelliferone, Aesculetin, Cichoriin, Condurango glycoside A, Condurango glycoside A0, Condurango glycoside A1, Condurango glycoside B0, Condurango glycoside C, Condurango glycoside C0, Condurango glycoside C1, Condurango glycoside D1, Sarcostin, Condurangogenin A, Condurangogenin C

## Efficacy
Gastric secretion accelerator

## Classification
Therapeutic category of drugs in Japan > 2  Agents affecting individual organs > 23  Digestive organ agents > 233  Stomachics and digestives > 2333  Bitter agents
Classification of Japanese OTC drugs > Agents for digestive organs > 11 Stomachics
Risk category of Japanese OTC drugs > Second-class OTC drugs > Crude drugs > Condurango
Risk category of Japanese OTC drugs > Third-class OTC drugs > Crude drugs > Condurango
Crude drugs > Dicot plants: asterids > Apocynaceae (dogbane family)
Drugs listed in the Japanese Pharmacopoeia > Crude drugs

## Comment
Apocynaceae (dogbane family) Marsdenia cundurango bark extract
Major component: Condurango glycoside
Therapeutic category: 2333

## Cross-references
CAS: 84787-66-6
PubChem: 17398083
